# Reticulate acropigmentation of Kitamura
Organism: Homo sapiens
Source: DisGeNet, disease

Members (4):
- ADAM10, KRT5, POFUT1, POGLUT1